Acetyl-CoA biosynthesis in Campylobacter concisus (strain 13826)

Class: Metabolic intermediate biosynthesis

Sub-pathway: acetyl-CoA from acetate
Step 1 of 2: Acetate kinase, gene ackA (Ccon26_10400), UniProt A7ZDP4, EC 2.7.2.1
  acetate + ATP = acetyl phosphate + ADP [RHEA:11352]
  Cofactors: Mg(2+), Mn(2+)
  Location: Cytoplasm
  Evidence for the pathway: by sequence model
